PCSK5 (proprotein convertase subtilisin/kexin type 5)
Signalling relations curated in SPIKE. Organism: Homo sapiens.

- Interacts with: ATN1 (IP) [PMID 16713569]; AMH (IP) [PMID 16713569]; REN (IP) [PMID 16713569]; APPBP2 (IP) [PMID 16189514, 16713569]